EC 3.1.3.102: FMN hydrolase

Reaction catalysed:
- FMN + H2O = riboflavin + phosphate
Other names: FMN phosphatase
Comments:
- The enzyme, found in many isoforms purified from both bacteria and plants, is a member of the haloacid dehalogenase superfamily.
- Most of the isoforms have a wide substrate specificity, but isoforms specific for FMN also exist.
Class: Hydrolases (EC 3.-.-.-) > Acting on ester bonds (EC 3.1.-.-) > Phosphoric monoester hydrolases (EC 3.1.3.-)
Rhea reactions: FMN + H2O = riboflavin + phosphate (RHEA:35587)
Cofactors recorded on its proteins: Mg(2+) (2)
Pathways recorded on its proteins:
- Cofactor biosynthesis; FMN biosynthesis; FMN from riboflavin (ATP route) (1)

Swiss-Prot proteins (2 in 1 organisms):
- Arabidopsis thaliana (Mouse-ear cress): FHY1 (Q84VZ1), FHY (Q84MD8)
